Natural extracts exert inhibitory effects on PI3 K/Akt signaling pathway
Perspectives and controversies regarding the use of natural products for the treatment of lung cancer. Tingting Wen, et al. Cancer Med. 2021 Apr;10(7):2396-2422. PMC7982634, F3

Natural extracts exert inhibitory effects on PI3 K/Akt signaling pathway

Text mining of the figure suggests these Homo sapiens genes: PDK1, PTEN, BAD, CASP9, MDM2, GSK3B, RPS6, GATA4
